D-alanyl carrier protein (gene DLTC, UniProt C0MDC9, HMDBP13860); also called DCP, D-alanine--poly(phosphoribitol) ligase subunit 2

Organism: Streptococcus equi subsp. zooepidemicus H70
Specific function: Carrier protein involved in the D-alanylation of lipoteichoic acid (LTA). The loading of thioester-linked D-alanine onto DltC is catalyzed by D-alanine--D-alanyl carrier protein ligase DltA. The DltC-carried D-alanyl group is further transferred to cell membrane phosphatidylglycerol (PG) by forming an ester bond, probably catalyzed by DltD. D-alanylation of LTA plays an important role in modulating the properties of the cell wall in Gram-positive bacteria, influencing the net charge of the cell wall.
Domains: PP-binding (PF00550)

Pathways
Cationic antimicrobial peptide (CAMP) resistance (map01503); D-Amino acid metabolism (map00470); lipoteichoic acid biosynthesis; Two-component system (map02020)

Associated metabolites
Lipoteichoic acid

Gene Ontology
Biological process: lipoteichoic acid biosynthetic process; cell wall organization
Cellular component: cytoplasm
Molecular function: D-alanyl carrier activity

References
PMID 19325880